Sodium
Drosophila melanogaster, Comparative Toxicogenomics Database, MeSH D012964

Interactions in context:
- [PARA protein binds to TIPE protein] which affects the transport of Sodium (PMID 9236205)
